ROPN1
Organism: Homo sapiens
Identifier: Q9HAT0
Protein name: Ropporin-1A

Regulation collected from pathway and interaction resources:
1. E2F4 (Transcription factor E2F4) regulates transcription of ROPN1 [HTRIdb; PMID 17531812]
2. Binding partners, no direction known: AKAP3 [HPRD, Lit-BM-17; PMID 11278869]; AKAP7 [HuRI, IntAct; PMID 25416956, 32296183]; AKAP7 [HuRI, IntAct; PMID 25416956, 32296183]; CKS1B [HuRI, IntAct; PMID 25416956, 32296183]; GNL3L [HuRI, IntAct; PMID 25416956, 31515488, 32296183]; GPKOW [HuRI, IntAct; PMID 25416956, 32296183]; LENG1 [HuRI, IntAct; PMID 25416956, 31515488, 32296183]; NTAQ1 [HuRI, IntAct; PMID 27107012, 32296183]; PSMA1 [HuRI, IntAct; PMID 25416956, 32296183]; ROPN1 [HINT, HPRD, HuRI, IntAct; PMID 10591629, 25416956, 27107012, 32296183]; RTP5 [HuRI, IntAct; PMID 25416956, 32296183]; SDCBP [HuRI, IntAct; PMID 25416956, 32296183]; SPA17 [HINT, HPRD, HuRI, IntAct, SPIKE; PMID 17551920, 10591629, 25416956, 32296183]

Intercellular roles and location: intracellular